An enzyme

[Reaction]
Thiol-dependent hydrolysis of ester, thioester, amide, peptide and isopeptide bonds formed by the C-terminal Gly of ubiquitin (a 76-residue protein attached to proteins as an intracellular targeting signal)

[Reactions in KEGG]
Ubiquitin C-terminal thiolester + H2O <=> Ubiquitin + Thiol (R02418)

Name of this enzyme: ubiquitinyl hydrolase 1
EC 3.4.19.12
Class: Hydrolases > Acting on peptide bonds (peptidases) > Omega peptidases
Also called: ubiquitin C-terminal hydrolase; yeast ubiquitin hydrolase

[Comment]
Links to polypeptides smaller than 60 residues are hydrolysed more readily than those to larger polypeptides. Isoforms exist with quantitatively different specificities, amongst the best known being UCH-L1 and UCH-L3, which are major proteins of the brain of mammals [1]. Inhibited by ubiquitin aldehyde (in which Gly76 is replaced by aminoacetaldehyde). Ubiquitinyl hydrolase 1 is the type example of peptidase family C12, with a similar protein fold to papain and catalytic amino acids Cys, His and Asp. There is a separate family (C19) of enzymes that also hydrolyse ubiquitinyl bonds, and it is thought that all the ubiquitinyl hydrolases are also ubiquitin thiolesterases (EC 3.1.2.15)

[Orthologs]
ubiquitin carboxyl-terminal hydrolase MINDY-3/4 (MINDY3_4, K22647): human MINDY4B, MINDY3, MINDY4; Arabidopsis AT1G43690
ubiquitin carboxyl-terminal hydrolase 1 (UBP1, K11870): budding yeast UBP1
STAM-binding protein (STAMBP, AMSH, K11866): human STAMBP; Arabidopsis AMSH2, AMSH1, AMSH3
ubiquitin carboxyl-terminal hydrolase MINDY-1/2 (MINDY1_2, K01309): human MINDY2, MINDY1; budding yeast YGL082W, MIY2; Arabidopsis AT4G11860, AT4G22960
ubiquitin carboxyl-terminal hydrolase 47 (USP47, K11857): human USP47
josephin (JOSD, K15235): human JOSD2, JOSD1; Arabidopsis JOSL
ubiquitin carboxyl-terminal hydrolase L5 (UCHL5, UCH37, K05610): human UCHL5; Arabidopsis UCH2, UCH1
Alphacoronavirus papain-like proteinase 1/2 (nsP3, K25924)
ubiquitin carboxyl-terminal hydrolase 20/33 (USP20_33, K11848): human USP20, USP33
ubiquitin carboxyl-terminal hydrolase 2 (USP2, K11833): human USP2
ubiquitin carboxyl-terminal hydrolase 40 (USP40, K11869): human USP40
ubiquitin carboxyl-terminal hydrolase BAP1 (BAP1, UCHL2, K08588): human BAP1
ubiquitin carboxyl-terminal hydrolase 43 (USP43, K11856): human USP43
ubiquitin carboxyl-terminal hydrolase 30 (USP30, K11851): human USP30; Arabidopsis UBP27
OTU domain-containing protein 4 (OTUD4, K13718): human OTUD4
Herpesviridae large tegument protein deneddylase (UL36, UL48, K21075)
ubiquitin carboxyl-terminal hydrolase 10 (UBP10, K11873): budding yeast UBP10
ubiquitin thioesterase protein OTUB2 (OTUB2, K09603): human OTUB2
OTU domain-containing protein 6 (OTUD6, K18342): human OTUD6A, OTUD6B; budding yeast OTU2; Arabidopsis AT3G62940
ubiquitin carboxyl-terminal hydrolase CYLD (CYLD, USLP2, K08601): human CYLD
ubiquitin carboxyl-terminal hydrolase 8 (USP8, UBP5, K11839): human USP8; budding yeast DOA4, UBP5
zinc finger-containing ubiquitin peptidase 1 (ZUP1, ZUFSP, K24134): human ZUP1; Arabidopsis AT5G24680
ubiquitin carboxyl-terminal hydrolase 6/32 (USP6_32, K11837): human USP32, USP6
ubiquitin carboxyl-terminal hydrolase 44/49 (USP44_49, K11834): human USP49, USP44
ubiquitin carboxyl-terminal hydrolase 22/27/51 (USP22_27_51, UBP8, K11366): human USP51, USP22, USP27X; budding yeast UBP8; Arabidopsis UBP22
ubiquitin carboxyl-terminal hydrolase 9/24 (USP9_24, K11840): human USP24, USP9X, USP9Y
ubiquitin thioesterase protein OTUB1 (OTUB1, K09602): human OTUB1; Arabidopsis AT1G28120
ubiquitin carboxyl-terminal hydrolase 9/13 (UBP9_13, K11872): budding yeast UBP13, UBP9
ubiquitin carboxyl-terminal hydrolase 14 (USP14, UBP6, K11843): human USP14; budding yeast UBP6; Arabidopsis UBP6, UBP7
ubiquitin carboxyl-terminal hydrolase 7/11 (UBP7_11, K11871): budding yeast UBP7, UBP11
ubiquitin thioesterase ZRANB1 (ZRANB1, TRABID, K11862): human ZRANB1
OTU domain-containing protein 7 (OTUD7A_B, K11860): human OTUD7A, OTUD7B
ubiquitin carboxyl-terminal hydrolase 16 (UBP16, K11874): budding yeast UBP16
ubiquitin carboxyl-terminal hydrolase 35/38 (USP35_38, K11854): human USP35, USP38
ubiquitin carboxyl-terminal hydrolase 50 (USP50, K28833): human USP50
SARS coronavirus non-structural protein 3 (nsp3, K25013)
ubiquitin carboxyl-terminal hydrolase 26/29/37 (USP26_29_37, K11850): human USP29, USP37, USP26
ubiquitin carboxyl-terminal hydrolase 31 (USP31, K11852): human USP31
ubiquitin carboxyl-terminal hydrolase 4/11 (USP4_11, UBP12, K11835): human USP4, USP11; budding yeast UBP12
ubiquitin carboxyl-terminal hydrolase 36/42 (USP36_42, K11855): human USP36, USP42; Arabidopsis UBP15, UBP19, UBP25, UBP20, UBP16, UBP18, UBP21, UBP23, UBP17
ubiquitin carboxyl-terminal hydrolase 17 (USP17, DUB3, K11845): human USP17L10, USP17L11, USP17L12, USP17L13, USP17L17, USP17L18, USP17L19, USP17L20, USP17L21, USP17L22, USP17L15, 124906399, 124906400, 124906401, 124906402, 124906403, 124906405, 124906406, 124906408, 124906409, 124906410, 124906411, 124906412, 124906415, 124906416, 128966573, 128966606, 128966617, 128966618, 128966619, 128966620, 128966621, 128966626, 128966670, USP17L2, USP17L8, USP17L7, USP17L1, USP17L4, USP17L3, USP17L24, USP17L25, USP17L26, USP17L5, USP17L27, USP17L28, USP17L29, USP17L30
ubiquitin carboxyl-terminal hydrolase 21 (USP21, K21634): human USP21
ubiquitin carboxyl-terminal hydrolase L1 (UCHL1, K05611): human UCHL1
ubiquitin carboxyl-terminal hydrolase 48 (USP48, K11858): human USP48; Arabidopsis UBP26
tumor necrosis factor, alpha-induced protein 3 (TNFAIP3, A20, K11859): human TNFAIP3
ubiquitin carboxyl-terminal hydrolase 28 (USP28, K21122): human USP28
deubiquitinating protein VCIP135 (VCPIP1, VCIP135, K11861): human VCPIP1
ubiquitin carboxyl-terminal hydrolase 1 (USP1, K11832): human USP1
OTU domain-containing protein 5 (OTUD5, DUBA, K12655): human OTUD5; Arabidopsis OTLD1
ubiquitin carboxyl-terminal hydrolase 18/41 (USP18_41, K11846): human USP18
ubiquitin carboxyl-terminal hydrolase 19 (USP19, K11847): human USP19
ubiquitin carboxyl-terminal hydrolase 54 (USP54, K27920): human USP54
ubiquitin carboxyl-terminal hydrolase 25 (USP25, K11849): human USP25; budding yeast UBP2
ubiquitin carboxyl-terminal hydrolase 16/45 (USP16_45, K11844): human USP16, USP45; Arabidopsis UBP2, UBP1
ubiquitin carboxyl-terminal hydrolase 7 (USP7, UBP15, K11838): human USP7; budding yeast UBP15; Arabidopsis UBP13, UBP12
ubiquitin carboxyl-terminal hydrolase 3 (USP3, K11986): human USP3
Orthonairovirus RNA-dependent RNA polymerase L (L, K25347)
deubiquitinase DESI2 (DESI2, PPPDE1, K22763): human DESI2; Arabidopsis AT1G47740, AT2G25190, AT4G17486, AT5G25170, AT5G47310
AMSH-like protease (STAMBPL1, K11867): human STAMBPL1
ubiquitin thioesterase otulin (OTULIN, K18343): human OTULIN
ubiquitin carboxyl-terminal hydrolase 34 (USP34, K11853): human USP34
ubiquitin carboxyl-terminal hydrolase 12/46 (USP12_46, K11842): human USP12, USP46; Arabidopsis UBP4, UBP3
ubiquitin carboxyl-terminal hydrolase 10 (USP10, UBP3, K11841): human USP10; budding yeast UBP3; Arabidopsis UBP24
OTU domain-containing protein 1 (OTUD1, K13716): human OTUD1
ubiquitin carboxyl-terminal hydrolase 15 (USP15, K21343): human USP15; Arabidopsis UBP11, UBP5, UBP9, UBP10, UBP8
ubiquitin carboxyl-terminal hydrolase L3 (UCHL3, YUH1, K05609): human UCHL3; budding yeast YUH1; Arabidopsis UCH3
ubiquitin carboxyl-terminal hydrolase 5/13 (USP5_13, UBP14, K11836): human USP5, USP13; budding yeast UBP14; Arabidopsis UBP14
Lymphocryptovirus large tegment protein deneddylase (BPLF1, K22972)
OTU domain-containing protein 3 (OTUD3, K13717): human OTUD3; Arabidopsis AT5G67170

[History]
EC 3.4.19.12 created 2000

[References]
Johnston SC et al. Crystal structure of a deubiquitinating enzyme (human UCH-L3) at 1.8 A resolution. EMBO J 16:3787-96 (1997) PMID:9233788
Wilkinson KD. Ubiquitin C-terminal hydrolase. In: Barrett AJ, Rawlings ND, Woessner JF (eds). Handbook of Proteolytic Enzymes. London: Academic Press; 1998. p. 470-472.
